2,4-dihydroxy-6-[(3E,5E,7E)-2-oxonona-3,5,7-trienyl]benzaldehyde biosynthetic gene cluster (FunBGCs FBGC00223)

Organism: Aspergillus nidulans FGSC A4
Core enzymes: NR-PKS, HR-PKS

Genes, in cluster order
- ANIA_02030 (XP_659634.1; 208 aa, -): nitroreductase ANIA_02030
- ANIA_02031 (XP_659635.1; 280 aa, -): esterase ANIA_02031
- pkhA (ANIA_02032; XP_659636.1; 2221 aa, -): polyketide synthase PkhA
- ANIA_02033 (XP_659637.1; 435 aa, +): FAD-dependent monooxygenase ANIA_02033
- ANIA_02034 (XP_659638.1; 162 aa, -): SnoaL-like domain-containing protein ANIA_02034
- pkhB (ANIA_02035; XP_659639.1; 2544 aa, +): polyketide synthase PkhB
- ANIA_02036 (XP_659640.1; 574 aa, -): transcription factor ANIA_02036
- ANIA_11323 (XP_050468796.1; 52 aa, -): hypothetical protein ANIA_11323
- ANIA_02037 (XP_659641.1; 336 aa, -): short-chain dehydrogenase/reductase ANIA_02037
- ANIA_02038 (XP_659642.1; 463 aa, -): FAD-linked oxidoreductase ANIA_02038
- ANIA_02039 (XP_659643.1; 251 aa, +): short-chain dehydrogenase/reductase ANIA_02039
- ANIA_02040 (XP_050468797.1; 526 aa, +): cytochrome P450 monooxygenase ANIA_02040

References: PMID 22510154, doi:10.1021/ja3016395